Inhibition of nitric oxide production

Organism: Homo sapiens
Source: Reactome R-HSA-9636249; GO: symbiont-mediated suppression of host innate immune response (GO:0052170)

Part of: Suppression of phagosomal maturation

Phagocytes produce nitric oxide to damage interned bacteria before fusion of the phagosome with lysosomes. While Mtb has several pathways to neutralize NO it also attempts to block the host enzymes used for NO production (Fang 2004, Bhat 2017).
References, PMID: 28071726, 15378046

Steps, following the curated links (steps without a link are placed after those that make their inputs):

Step 1: PPE2 binds KPNA1:KPNB1
PPE family protein PPE2 is transported via the importin-α/β (KPNA1:KPNB1) pathway, from the cytosol to the nucleoplasm. The first step is the binding of PPE2 to KPNA1:KPNB1 (Bhat et al. 2017).
Inputs: KPNA1:KPNAB1 + PPE2
Outputs: PPE2:KPNA1:KPNB1
Compartment: cytosol
Where:
  KPNA1:KPNAB1 = complex of KPNB1, KPNA1
  PPE2:KPNA1:KPNB1 = complex of KPNA1:KPNAB1, PPE2
References, PMID: 28071726
Leads to: step 2

Step 2: PPE2:KPNA1:KPNB1 translocates to the nucleus
PPE family protein PPE2 is translocated to the phagocyte's nucleus via the importin α/β (KPNA1:KPNB1) pathway (Bhat 2017).
Inputs: PPE2:KPNA1:KPNB1 [cytosol]
Outputs: PPE2:KPNA1:KPNB1 [nucleoplasm]
References, PMID: 28071726
Leads to: step 3

Step 3: PPE2:KPNA1:KPNB1 dissociates, releasing PPE2 into the nucleus
Once in the nucleus, PPE family protein PPE2 dissociates from KPNA1:KPNB1 (Bhat et al. 2017).
Inputs: PPE2:KPNA1:KPNB1
Outputs: PPE2 + importin-alpha:importin-beta complex
Compartment: nucleoplasm
Where:
  importin-alpha:importin-beta complex = complex of KPNA1, KPNB1
References, PMID: 28071726
Leads to: step 4

Step 4: PPE2 binds NOS2 gene
PPE famly protein PPE2 binds to regulatory elements of the inducible nitric oxide synthase (NOS2) gene which is important for NOS2 gene transcription (Bhat 2017).
Inputs: PPE2 + NOS2 gene
Outputs: PPE2:NOS2 gene
Compartment: nucleoplasm
Where:
  PPE2:NOS2 gene = complex of PPE2, NOS2 gene
References, PMID: 28071726

Step 5: NOS2 gene produces NOS2 protein
The inducible nitric oxide synthase (NOS2) gene produces NOS2 protein. It is regulated by a NOS2 promotor, which itself is regulated by mycobacterial PPE family protein PPE2 (Bhat et al. 2017).
Inputs: NOS2 gene
Outputs: NOS2
Compartment: nucleoplasm
Negative regulators: PPE2:NOS2 gene
References, PMID: 28071726

Participating genes (3): KPNA1, KPNB1, NOS2
Mycobacterium tuberculosis H37Rv genes: PPE2